TTTY12 (Homo sapiens): relations recorded in Comparative Toxicogenomics Database
This database curates links between chemicals and genes. Its gene-to-gene pairs are inferred by rule, often only because both genes are linked to the same chemical, so the cited papers may not show a direct effect.

TTTY12 is affected by CGP 52608 [PMID 28238834]; all-trans-retinoic acid [PMID 23724009].
TTTY12 is in a complex with RORA.